Organism: Streptococcus thermophilus (strain CNRZ 1066)

Member: Thymidylate synthase, gene thyA (str0578), UniProt Q5M0S7, EC 2.1.1.45
  dUMP + (6R)-5,10-methylene-5,6,7,8-tetrahydrofolate = 7,8-dihydrofolate + dTMP [RHEA:12104]
  Location: Cytoplasm
  Evidence for the pathway: by sequence model

Pathway: dTTP biosynthesis (pyrimidine metabolism) in Streptococcus thermophilus (strain CNRZ 1066).
